Level of organisation: Population
Component: process predatory behavior (GO:0002120), action increased
Upstream events: Depletion, energy reserves; Increased, locomotion; Increased, valve movement
Downstream events: Decrease, Population growth rate

Name: Increase, predation
Key event 623, AOP-Wiki

Part of:
- 5-hydroxytryptamine transporter (5-HTT; SERT) inhibition leading to population decline (AOP 97, as adverse outcome)